Ortholog: multicomponent K+:H+ antiporter subunit E
KEGG ortholog K05562
Symbol: phaE

Functional classification
  KEGG Orthology (KO) > Brite Hierarchies > Protein families: signaling and cellular processes > Transporters
  Transporters > Other transporters > Electrochemical potential-driven transporters

Genes in model organisms
  Pseudomonas aeruginosa PAO1: PA1057

Cross-references
  COG: COG1863
  TC: 2.A.63.1

References
  Yamaguchi T et al. pH-dependent regulation of the multi-subunit cation/proton antiporter Pha1 system from Sinorhizobium meliloti. Microbiology 155:2750-6 (2009) PMID:19460820
  Putnoky P et al. The pha gene cluster of Rhizobium meliloti involved in pH adaptation and symbiosis encodes a novel type of K+ efflux system. Mol Microbiol 28:1091-101 (1998) PMID:9680201
